11a-hydroxytetracycline (cpd34835) in ModelSEED biochemistry

formula C22H24N2O9, charge 0, mass 460.44; SMILES C[NH+](C)[C@@H]1C([O-])=C(C(N)=O)C(=O)[C@@]2(O)C(=O)[C@@]3(O)C(=O)c4c(O)cccc4[C@@](C)(O)[C@H]3C[C@@H]12; InChIKey FWVRSACGGAUWNP-BWOONYPSSA-N

Synonyms: (1S,4aR5aS,11S,11aR,12aS)-3-carbamoyl-1-(dimethylazaniumyl)-4a,5a,7,11-tetrahydroxy-11-methyl-4,5,6-trioxo-1,4,4a,5,5a,6,11,11a,12,12a-decahydrotetracen-2-olate

MetaCyc CPD-19252; ChEBI 132727

Formed in:
- NADPH + O2 + H+ + Tetracycline => H2O + NADP + 11a-hydroxytetracycline (rxn43214)
Consumed in:
- 11a-hydroxytetracycline <=> 11a-hydroxytetracycline-6,12-hemiketal (rxn45493)